Relations between molecules in a Homo sapiens pathway from HumanCyc.
Pathway Commons derived these pairs by rule from the database's reactions. Any PMIDs belong to those reactions, and may not test the pair.

- cholesterol affects HMGCR [PMID 10561571, 10698924, 12477733, 16581047, 17516993, 18024962].
- Each of 2-trans,6-trans-farnesyl diphosphate(3-), geranyl diphosphate(3-) affects MVK [PMID 4300840, 9325256].
- magnesium(2+) affects IDI1 [PMID 8806705].
- sodium(1+) affects ACAT1 [PMID 17371050].
- potassium(1+) affects ACAT1 [PMID 5725512, 8487503, 17371050].
- mevinolinate affects HMGCR [PMID 10698924].
- ACAT1 catalyses a step that precedes the step catalysed by ACAT2 [PMID 5725512, 15733928, 17371050]; HMGCS1 [PMID 5725512, 7913309, 17371050]; HMGCS2 [PMID 676035, 3709573, 5725512, 7893153, 11479731, 17371050].
- ACAT2 catalyses a step that precedes the step catalysed by ACAT1 [PMID 5725512, 15733928, 17371050]; HMGCS1 [PMID 1358203, 7911016, 7913309, 9380443, 15733928]; HMGCS2 [PMID 1358203, 7893153, 15733928].
- FDPS catalyses a step that precedes the step catalysed by GGPS1 [PMID 7295734, 9741684, 10026212, 16684881, 16698791, 33246356].
- GGPS1 catalyses a step that precedes the step catalysed by FDPS [PMID 7295734, 9741684, 10026212, 16684881, 16698791, 33246356].
- HMGCR catalyses a step that precedes the step catalysed by ACAT1 [PMID 2991281, 5725512, 8584017, 10698924, 17371050]; ACAT2 [PMID 2991281, 6833883, 8584017, 10698924, 15733928, 17015489 and 1 more]; MVK [PMID 1377680, 1967820, 9325256, 10698924, 11111075, 14730012].
- HMGCS1 catalyses a step that precedes the step catalysed by ACAT1 [PMID 5725512, 7913309, 17371050]; ACAT2 [PMID 1358203, 7913309, 15733928]; HMGCR [PMID 1358203, 1967820, 6833883, 7913309, 10698924, 17015489 and 1 more].
- HMGCS2 catalyses a step that precedes the step catalysed by ACAT1 [PMID 676035, 3709573, 5725512, 7893153, 11479731, 17371050]; ACAT2 [PMID 1358203, 7893153, 15733928]; HMGCR [PMID 1358203, 6833883, 7893153, 10698924, 17015489, 18216769].
- IDI1 catalyses a step that precedes the step catalysed by FDPS [PMID 7295734, 8188698, 8806705, 9741684, 10026212, 11111079 and 2 more]; GGPS1 [PMID 8806705, 9741684, 10026212, 16684881, 16698791, 33246356].
- IDI2 catalyses a step that precedes the step catalysed by FDPS [PMID 7295734, 8188698, 8806705, 9741684, 10026212, 11111079 and 3 more]; GGPS1 [PMID 8806705, 9741684, 10026212, 16684881, 16698791, 17202134 and 1 more].
- MVD catalyses a step that precedes the step catalysed by FDPS [PMID 7295734, 8188698, 8626466, 9741684, 10026212, 16684881 and 2 more]; GGPS1 [PMID 6833883, 8626466, 9741684, 10026212, 16684881, 16698791 and 6 more]; IDI1 [PMID 8188698, 8626466, 8806705, 11111079, 18823933]; IDI2 [PMID 8188698, 8626466, 8806705, 11111079, 17202134, 18823933].
- MVK catalyses a step that precedes the step catalysed by PMVK [PMID 1377680, 9325256, 11111075, 14729858, 14730012, 16519518 and 1 more].
- PMVK catalyses a step that precedes the step catalysed by MVD [PMID 6833883, 8188698, 8626466, 11111079, 14729858, 16519518 and 4 more].
- isopentenyl diphosphate(3-) is consumed under control of FDPS [PMID 7295734, 8188698, 9741684, 10026212, 16684881, 33246356]; GGPS1 [PMID 9741684, 10026212, 16684881, 16698791, 17477828, 17477829 and 1 more]; IDI1 [PMID 8806705, 11111079]; IDI2 [PMID 8806705, 11111079, 17202134].
- 2-trans,6-trans-farnesyl diphosphate(3-) is consumed under control of GGPS1 [PMID 16698791, 17477828, 17477829].
- (R)-mevalonate is consumed under control of MVK [PMID 1377680, 9325256, 11111075, 14730012].
- (3S)-3-hydroxy-3-methylglutaryl-CoA(5-) is consumed under control of HMGCR [PMID 1967820, 10698924].
- acetoacetyl-CoA(4-) is consumed under control of ACAT1 [PMID 3709573, 17371050]; ACAT2 [PMID 15733928]; HMGCS1 [PMID 1358203, 7913309]; HMGCS2 [PMID 1358203, 7893153, 11479731].
- coenzyme A(4-) is consumed under control of ACAT1 [PMID 676035, 3709573, 5725512, 8584017, 17371050]; ACAT2 [PMID 8584017, 15733928].
- acetyl-CoA(4-) is consumed under control of ACAT1 [PMID 676035, 17371050, 20167786, 34289383]; ACAT2 [PMID 7911016, 9380443, 11108725, 15733928]; HMGCS1 [PMID 1358203, 7913309]; HMGCS2 [PMID 1358203, 7893153, 11479731].
- (R)-5-diphosphonatomevalonate(4-) is consumed under control of MVD [PMID 8626466, 18823933].
- Each of prenyl diphosphate(3-), geranyl diphosphate(3-) is consumed under control of FDPS [PMID 7295734, 8188698]; GGPS1 [PMID 16698791, 17477828, 17477829].
- (R)-5-phosphonatomevalonate(3-) is consumed under control of PMVK [PMID 6833883, 11111079, 14729858, 16519518, 17015489, 17902708 and 1 more].
- isopentenyl diphosphate(3-) is used to produce 2-trans,6-trans-farnesyl diphosphate(3-) [PMID 8188698, 9741684, 10026212, 16684881, 17477828, 17477829]; prenyl diphosphate(3-) [PMID 6833883, 11111079, 17015489, 18216769]; geranyl diphosphate(3-) [PMID 8188698, 17477828, 17477829]; 2-trans,6-trans,10-trans-geranylgeranyl diphosphate(3-) [PMID 17477828, 17477829].
- 2-trans,6-trans-farnesyl diphosphate(3-) is used to produce 2-trans,6-trans,10-trans-geranylgeranyl diphosphate(3-) [PMID 17477828, 17477829].
- (R)-mevalonate is used to produce (R)-5-phosphonatomevalonate(3-) [PMID 1377680, 6833883, 11111075, 11111079, 14730012, 17015489 and 1 more].
- (3S)-3-hydroxy-3-methylglutaryl-CoA(5-) is used to produce (R)-mevalonate, coenzyme A(4-) [PMID 1967820, 10698924].
- acetoacetyl-CoA(4-) is used to produce (3S)-3-hydroxy-3-methylglutaryl-CoA(5-) [PMID 7913309]; coenzyme A(4-) [PMID 1358203, 7893153, 7913309, 11087424, 11108725, 11479731 and 1 more]; acetyl-CoA(4-) [PMID 3709573].
- coenzyme A(4-) is used to produce acetyl-CoA(4-) [PMID 238571, 676035, 1121274, 1127438, 1358203, 1371749 and 117 more].
- acetyl-CoA(4-) is used to produce (3S)-3-hydroxy-3-methylglutaryl-CoA(5-) [PMID 7913309]; acetoacetyl-CoA(4-) [PMID 3709573, 7911016, 9380443, 11108725]; coenzyme A(4-) [PMID 34392, 676035, 1121274, 1127438, 1339386, 1358203 and 233 more].
- (R)-5-diphosphonatomevalonate(4-) is used to produce (R)-5-phosphonatomevalonate(3-), ATP(4-), isopentenyl diphosphate(3-).
- prenyl diphosphate(3-) is used to produce geranyl diphosphate(3-) [PMID 8188698, 17477828, 17477829].
- geranyl diphosphate(3-) is used to produce 2-trans,6-trans-farnesyl diphosphate(3-) [PMID 8188698, 17477828, 17477829].
- (R)-5-phosphonatomevalonate(3-) is used to produce (R)-5-diphosphonatomevalonate(4-).
- ACAT1 controls production of acetoacetyl-CoA(4-) [PMID 17371050]; coenzyme A(4-) [PMID 676035, 17371050, 20167786, 34289383]; acetyl-CoA(4-) [PMID 676035, 3709573, 5725512, 17371050].
- ACAT2 controls production of acetoacetyl-CoA(4-), coenzyme A(4-) [PMID 7911016, 9380443, 11108725, 15733928]; acetyl-CoA(4-) [PMID 15733928].
- FDPS controls production of 2-trans,6-trans-farnesyl diphosphate(3-) [PMID 7295734, 8188698, 9741684, 10026212, 16684881]; geranyl diphosphate(3-) [PMID 7295734, 8188698].
- GGPS1 controls production of 2-trans,6-trans-farnesyl diphosphate(3-) [PMID 9741684, 10026212, 16684881, 16698791, 17477828, 17477829]; 2-trans,6-trans,10-trans-geranylgeranyl diphosphate(3-), geranyl diphosphate(3-) [PMID 16698791, 17477828, 17477829].
- HMGCR controls production of (R)-mevalonate, coenzyme A(4-) [PMID 1967820, 2991281, 6833883, 10698924, 17015489, 18216769].
- HMGCS1 controls production of (3S)-3-hydroxy-3-methylglutaryl-CoA(5-) [PMID 7913309]; coenzyme A(4-) [PMID 1358203, 7913309].
- HMGCS2 controls production of (3S)-3-hydroxy-3-methylglutaryl-CoA(5-) [PMID 7893153]; coenzyme A(4-) [PMID 1358203, 7893153, 11479731].
- IDI1 controls production of prenyl diphosphate(3-) [PMID 8806705, 11111079].
- IDI2 controls production of prenyl diphosphate(3-) [PMID 11111079, 17202134].
- MVD controls production of isopentenyl diphosphate(3-) [PMID 6833883, 8188698, 8626466, 17015489, 18216769, 18823933].
- MVK controls production of (R)-5-phosphonatomevalonate(3-) [PMID 1377680, 9325256, 11111075, 14730012].
- PMVK controls production of (R)-5-diphosphonatomevalonate(4-) [PMID 16519518, 17902708].
- isopentenyl diphosphate(3-) reacts with 2-trans,6-trans-farnesyl diphosphate(3-) [PMID 7374371, 12591616, 14652022, 16262699, 17477828, 17477829 and 4 more]; geranyl diphosphate(3-), prenyl diphosphate(3-) [PMID 8188698, 17477828, 17477829].
- ADP(3-) reacts with (R)-5-diphosphonatomevalonate(4-).
- acetoacetyl-CoA(4-) reacts with coenzyme A(4-) [PMID 3709573]; acetyl-CoA(4-) [PMID 1358203, 7893153, 7913309, 11087424, 11108725, 11479731].

Genes (12): ACAT1, ACAT2, FDPS, GGPS1, HMGCR, HMGCS1, HMGCS2, IDI1, IDI2, MVD, MVK, PMVK
Small molecules (19): (3S)-3-hydroxy-3-methylglutaryl-CoA(5-); (R)-5-diphosphonatomevalonate(4-); (R)-5-phosphonatomevalonate(3-); (R)-mevalonate; 2-trans,6-trans,10-trans-geranylgeranyl diphosphate(3-); 2-trans,6-trans-farnesyl diphosphate(3-); ADP(3-); ATP(4-); acetoacetyl-CoA(4-); acetyl-CoA(4-); cholesterol; coenzyme A(4-); geranyl diphosphate(3-); isopentenyl diphosphate(3-); magnesium(2+); mevinolinate; potassium(1+); prenyl diphosphate(3-); sodium(1+)

Pathway: superpathway of geranylgeranyldiphosphate biosynthesis I (via mevalonate)